Regulator: CHRNB2
Type: protein
Organism: Homo sapiens
Identifier: P17787
Protein name: Neuronal acetylcholine receptor subunit beta-2

Targets:
CHRNB2 is a component of Neuronal nicotinic acetylcholine receptor complex, 3xalpha4-2xbeta2 (complex). PMID 25460185
CHRNB2 is a component of Neuronal nicotinic acetylcholine receptor complex, alpha3-alpha5-beta2 (complex). PMID 25460185
CHRNB2 is a component of Neuronal nicotinic acetylcholine receptor complex, alpha3-alpha6-beta2-beta3 (complex). PMID 25460185
CHRNB2 is a component of Neuronal nicotinic acetylcholine receptor complex, alpha4-alpha5-beta2 (complex). PMID 25460185
CHRNB2 is a component of Neuronal nicotinic acetylcholine receptor complex, alpha7-beta2 (complex). PMID 25460185